N-(sulfonatooxy)alkenimidothioic acid sulfate-lyase (epithionitrile-forming)
Rhea reaction RHEA:69228

Enzyme classification: EC 4.8.1.6, N-(sulfonatooxy)alkenimidothioic acid sulfate-lyase (epithionitrile-forming)
Equation: a (Z)-N-(sulfonatooxy)alkenimidothioate = an epithionitrile + sulfate
Left side:
- a (Z)-N-(sulfonatooxy)alkenimidothioate [(Z)-N-(sulfonatooxy)alkenimidothioate]: CHEBI:183084; formula C3H3NO4S2R, charge -2; SMILES C=C*/C([S-])=N/OS(=O)(=O)[O-]
Right side:
- an epithionitrile [epithionitrile]: CHEBI:183085; formula C3H3NSR, charge 0; SMILES N#C*C1CS1
- sulfate: CHEBI:16189; formula O4S, charge -2; SMILES O=S(=O)([O-])[O-]
Reaction SMILES (left to right): C=C*/C([S-])=N/OS(=O)(=O)[O-]>>N#C*C1CS1.O=S(=O)([O-])[O-]
Status: approved, chemically balanced.
Cross-references: MetaCyc RXN-8137; KEGG R13129
General form of 2 reaction(s):
- (Z)-N-(sulfonatooxy)prop-2-enimidothioate = 2-(thiiran-2-yl)acetonitrile + sulfate (RHEA:69252)
- (Z)-(2R)-2-hydroxy-3-butenyl-N-(sulfonatooxy)methanimidothioate = (3R)-3-hydroxy-3-(thiiran-2-yl)propanenitrile + sulfate (RHEA:69260)

Enzymes curated in Swiss-Prot (1 proteins, 1 organisms):
- Arabidopsis thaliana (Mouse-ear cress): ESP, N-(sulfonatooxy)alkenimidothioic acid sulfate-lyase (epithionitrile-forming) (Q8RY71; experimental; PMID:11752388, PMID:15845404, PMID:22954730, PMID:23999604)

Literature: PMID:11752388, PMID:15845404
